Pathway figure: Immunologic Pathways in Protective versus Maladaptive Host Responses
Paper: Immunologic Pathways in Protective versus Maladaptive Host Responses to Attenuated and Pathogenic Strains of Mycoplasma gallisepticum. Jessica Beaudet, et al. Infect Immun. 2019 Mar;87(3):e00613-18. PMC6386537, F3
Automatic matches of the figure's words to Homo sapiens gene names (unchecked): TNF, CXCL2, CXCL3, CCL25, INHBA, INHBB, INHBE, OSM, KDR, CCR4, LIFR, CCR7, LIF, CCL21, EGF, CNTFR, AMH, CXCR3, CCR2, FLT3LG, LTA, LTBR, BMP2, LTB, CCR1, FASLG, LEP, SF1, IL21, IL19, XCL2, IL24, EDA, GH2, EDAR, GHR, PRL, IL23R, IL18, TPO, MPL, IL26, BDNF, MPI, POR, ELK1, FOS, GRB2, MOS, FLNA, JUN, CYC1, TRAF2, GCK, FAS, DAXX, MAX, CD14, TAB2, TAB3, TRAF6, IL3RA, IL2, CCL2, CNTF, IFNK, TSLP, TRO, DAO, CAP1, MYC, ECSIT, NLK

Caption: Immune pathways highlighting differential expression of genes following exposure to Rlow and LAVs. Pathways include cytokine, cytokine receptor interaction (A), MAPK signaling (B), NOD-like receptor (C), Jak-STAT signaling (D), and Toll-like receptor (E). DEGs identified in pathways are indicated for each infection group by red stars (control versus Rlow), blue stars (control versus Mg7), and yellow stars (control versus GT5) as identified by DAVID bioinformatics software and the KEGG database (). Green shading represents the completeness of the pathway identified within the Gallus gallus genome. TLR-15 and -21 were added to the original output, which is based on mammalian pathways. Copyright, Kanehisa Laboratories; reproduced with permission.
